MNXR202655: reaction in the MetaNetX namespace

Reaction: (2S)-2-cyclohexyl-2-hydroxyacetonitrile = cyclohexanecarbaldehyde + hydrogen cyanide
Mass and charge balanced.
Compounds:
- (2S)-2-cyclohexyl-2-hydroxyacetonitrile (MNXM1379843; chebi:197360), C8H13NO, charge 0, SMILES N#C[C@@H](O)C1CCCCC1
- cyclohexanecarbaldehyde (MNXM167496; chebi:197359), C7H12O, charge 0, SMILES O=CC1CCCCC1
- hydrogen cyanide (MNXM727657; chebi:18407), CHN, charge 0, SMILES [H]C#N

The same reaction in each source database:
- Rhea 77423: cyclohexanecarbaldehyde + hydrogen cyanide = (2S)-2-cyclohexyl-2-hydroxyacetonitrile
